fxr1 (ZFIN:ZDB-GENE-030131-5431)
GO-CAM causal activity model. Organism: Danio rerio.

Annotated activities:
- fxr1 acts causally upstream of or within somitogenesis [PMID 20417602]
- fxr1 acts causally upstream of or within muscle cell development [PMID 20417602]
- fxr1 acts causally upstream of or within skeletal muscle tissue development [PMID 19648401]
- fxr1 acts causally upstream of or within heart development [PMID 19648401]